Etoposide (part 2 of 5)
Homo sapiens, Comparative Toxicogenomics Database, MeSH D005047

- Tetrachlorodibenzodioxin inhibits the reaction [Etoposide results in increased activity of CASP7 protein] (PMID 20299546)
- TP73 mutant form inhibits the reaction [Etoposide results in increased activity of CASP7 protein] (PMID 21801448)
- 3-(3-chloro-4-hydroxyphenylamino)-4-(4-nitrophenyl)-1H-pyrrole-2,5-dione inhibits the reaction [Etoposide results in increased activity of CASP8 protein] (PMID 15475000)
- acetyl-leucyl-glutamyl-histidyl-aspartal inhibits the reaction [Etoposide results in increased activity of CASP8 protein] (PMID 21801448)
- [CASP8 co-treated with TP53] affects the reaction [Etoposide results in increased cleavage of and results in increased activity of CASP9 protein] (PMID 21801448)
- [CASP8 co-treated with TP53] affects the reaction [Etoposide results in increased cleavage of PARP1 protein] (PMID 21801448)
- [CASP8 co-treated with TP53] inhibits the reaction [CASP8 protein mutant form results in decreased susceptibility to Etoposide] (PMID 21801448)
- CASP8 mutant form inhibits the reaction [Etoposide results in increased cleavage of CASP9 protein] (PMID 21801448)
- CASP8 protein mutant form results in decreased susceptibility to Etoposide (PMID 21801448)
- CASP8 protein results in increased susceptibility to Etoposide (PMID 22010212)
- Etoposide results in increased cleavage of and results in increased activity of CASP8 protein (PMID 21745461)
- Etoposide results in increased expression of and results in increased cleavage of CASP8 protein (PMID 22010212)
- Lithium inhibits the reaction [Etoposide results in increased activity of CASP8 protein] (PMID 15475000)
- nimesulide inhibits the reaction [Etoposide results in increased cleavage of and results in increased activity of CASP8 protein] (PMID 21745461)
- TP73 mutant form inhibits the reaction [Etoposide results in increased cleavage of CASP8 protein] (PMID 21801448)
- [Cisplatin co-treated with Etoposide] results in increased activity of CASP9 protein (PMID 18676776)
- Etoposide results in increased cleavage of and results in increased activity of CASP9 protein (PMID 16364925, 21745461, 21801448)
- HTATIP2 protein promotes the reaction [Etoposide results in increased activity of CASP9 protein] (PMID 16799960)
- MYC protein promotes the reaction [Etoposide results in increased cleavage of CASP9 protein] (PMID 21324178)
- Nicotine inhibits the reaction [[Cisplatin co-treated with Etoposide] results in increased activity of CASP9 protein] (PMID 18676776)
- nimesulide inhibits the reaction [Etoposide results in increased cleavage of and results in increased activity of CASP9 protein] (PMID 21745461)
- TMSB4X protein inhibits the reaction [Etoposide results in increased cleavage of and results in increased activity of CASP9 protein] (PMID 16364925)
- Wortmannin promotes the reaction [Etoposide results in increased cleavage of CASP9 protein] (PMID 17935137)
- CAT results in increased susceptibility to Etoposide (PMID 21689642)
- EPO protein inhibits the reaction [Etoposide results in increased activity of CAT protein] (PMID 29069929)
- CCDC6 results in decreased susceptibility to Etoposide (PMID 22363533)
- CCDC6 results in increased susceptibility to Etoposide (PMID 22655027)
- Etoposide affects the expression of and affects the localization of CCNA2 protein (PMID 17390037)
- CD40LG protein results in decreased susceptibility to Etoposide (PMID 16545138)
- CD44 protein affects the susceptibility to Etoposide (PMID 15215046)
- [[[Hyaluronic Acid binds to CD44 protein] which results in increased expression of and results in increased activity of EP300 protein] which results in increased acetylation of and results in increased activity of CTNNB1 protein] which results in decreased susceptibility to Etoposide (PMID 19047049)
- [[[Hyaluronic Acid binds to CD44 protein] which results in increased expression of and results in increased activity of EP300 protein] which results in increased acetylation of and results in increased activity of RELA protein] which results in decreased susceptibility to Etoposide (PMID 19047049)
- Resveratrol inhibits the reaction [[[[Hyaluronic Acid binds to CD44 protein] which results in increased expression of and results in increased activity of EP300 protein] which results in increased acetylation of and results in increased activity of CTNNB1 protein] which results in decreased susceptibility to Etoposide] (PMID 19047049)
- Resveratrol inhibits the reaction [[[[Hyaluronic Acid binds to CD44 protein] which results in increased expression of and results in increased activity of EP300 protein] which results in increased acetylation of and results in increased activity of RELA protein] which results in decreased susceptibility to Etoposide] (PMID 19047049)
- CD55 protein affects the susceptibility to Etoposide (PMID 16217747)
- [Cisplatin co-treated with Etoposide] results in decreased expression of CD59 protein (PMID 21826740)
- CDK2 affects the reaction [Etoposide results in increased phosphorylation of TPI1 protein] (PMID 20149834)
- CDK2 protein affects the susceptibility to Etoposide (PMID 16217747)
- CDKN1A protein affects the reaction [Etoposide results in decreased expression of UBE2C protein] (PMID 27129209)
- entinostat promotes the reaction [Etoposide results in increased expression of CDKN1A protein] (PMID 25699604)
- Etoposide promotes the reaction [entinostat results in increased expression of CDKN1A protein] (PMID 25699604)
- Etoposide promotes the reaction [trichostatin A results in increased expression of CDKN1A protein] (PMID 25699604)
- Etoposide promotes the reaction [UF010 compound results in increased expression of CDKN1A protein] (PMID 25699604)
- [Etoposide results in increased susceptibility to Benzo(a)pyrene] which results in increased expression of CDKN1A protein (PMID 29471073)
- KEAP1 protein affects the reaction [Etoposide results in increased expression of CDKN1A protein] (PMID 27982581)
- [RASSF1 co-treated with Etoposide] results in increased expression of CDKN1A protein (PMID 21880625)
- Resveratrol inhibits the reaction [Etoposide results in increased expression of CDKN1A mRNA] (PMID 26055805)
- TP53 affects the reaction [Etoposide results in increased expression of CDKN1A mRNA] (PMID 24067374)
- TP53 promotes the reaction [Etoposide results in increased expression of CDKN1A protein] (PMID 27358234)
- TP53 protein promotes the reaction [Etoposide results in increased expression of CDKN1A protein] (PMID 29471073)
- TP53 protein promotes the reaction [[Etoposide results in increased susceptibility to Benzo(a)pyrene] which results in increased expression of CDKN1A protein] (PMID 29471073)
- trichostatin A promotes the reaction [Etoposide results in increased expression of CDKN1A protein] (PMID 25699604)
- UF010 compound promotes the reaction [Etoposide results in increased expression of CDKN1A protein] (PMID 25699604)
- Wortmannin promotes the reaction [Etoposide results in increased expression of CDKN1B protein] (PMID 17935137)
- Etoposide promotes the reaction [NR1H2 protein results in increased expression of CETP mRNA] (PMID 25914138)
- Etoposide promotes the reaction [NR1H3 protein results in increased expression of CETP mRNA] (PMID 25914138)
- Etoposide promotes the reaction [RXRA protein results in increased expression of CETP mRNA] (PMID 25914138)
- NR1H2 mutant form inhibits the reaction [Etoposide results in increased expression of CETP mRNA] (PMID 25914138)
- NR1H3 mutant form inhibits the reaction [Etoposide results in increased expression of CETP mRNA] (PMID 25914138)
- [Tretinoin co-treated with Etoposide] results in increased expression of CETP mRNA (PMID 25914138)
- Tretinoin promotes the reaction [Etoposide promotes the reaction [RXRA protein results in increased expression of CETP mRNA]] (PMID 25914138)
- Tretinoin promotes the reaction [Etoposide results in increased expression of CETP protein] (PMID 25914138)
- CHEK1 protein affects the susceptibility to Etoposide (PMID 18698031)
- TP53 protein affects the reaction [CHEK1 protein affects the susceptibility to Etoposide] (PMID 18698031)
- 4-fluoro-2-(4-(4-(2-hydroxypropan-2-yl)pyrrolidin-3-ylamino)-6,7-dimethoxyquinazolin-2-yl)phenol inhibits the reaction [Etoposide results in increased phosphorylation of CHEK2 protein] (PMID 21186793)
- pifithrin inhibits the reaction [Etoposide results in increased phosphorylation of CHEK2 protein] (PMID 26259609)
- CHI3L1 results in decreased susceptibility to Etoposide (PMID 20506295)
- CIAPIN1 protein results in decreased susceptibility to Etoposide (PMID 18389626)
- CKMT1B protein affects the susceptibility to Etoposide (PMID 16217747)
- COL15A1 protein affects the susceptibility to Etoposide (PMID 16217747)
- COL9A3 protein affects the susceptibility to Etoposide (PMID 16217747)
- CPS1 protein affects the susceptibility to Etoposide (PMID 16217747)
- Etoposide results in increased expression of and results in increased phosphorylation of CREB1 protein (PMID 20573984)
- CREM protein affects the susceptibility to Etoposide (PMID 16217747)
- CSGALNACT1 protein affects the susceptibility to Etoposide (PMID 16217747)
- CST1 protein affects the susceptibility to Etoposide (PMID 16217747)
- CTH protein affects the susceptibility to Etoposide (PMID 16217747)
- SB 203580 inhibits the reaction [Etoposide results in increased expression of CXCL8 protein] (PMID 10540334)
- Tosylphenylalanyl Chloromethyl Ketone inhibits the reaction [Etoposide results in increased expression of CXCL8 protein] (PMID 10540334)
- Etoposide promotes the reaction [Benzo(a)pyrene results in increased expression of CYP1A1 protein] (PMID 29471073)
- TP53 protein promotes the reaction [Etoposide promotes the reaction [Benzo(a)pyrene results in increased expression of CYP1A1 protein]] (PMID 29471073)
- TP53 protein promotes the reaction [Etoposide results in increased expression of CYP1A1 protein] (PMID 29471073)
- CYP26A1 protein results in decreased susceptibility to Etoposide (PMID 15703382)
- Cyclosporine inhibits the reaction [CYP3A4 protein results in decreased methylation of Etoposide] (PMID 8114683)
- CYP3A4 gene polymorphism affects the susceptibility to Etoposide (PMID 12969965)
- CYP3A4 protein affects the susceptibility to Etoposide (PMID 17279585)
- CYP3A4 protein results in decreased methylation of Etoposide (PMID 8114683)
- Dexamethasone inhibits the reaction [CYP3A4 protein results in decreased methylation of Etoposide] (PMID 8114683)
- Erythromycin inhibits the reaction [CYP3A4 protein results in decreased methylation of Etoposide] (PMID 8114683)
- [Etoposide results in increased activity of NR1I2 protein] which results in increased expression of CYP3A4 mRNA (PMID 25455453)
- Midazolam inhibits the reaction [CYP3A4 protein results in decreased methylation of Etoposide] (PMID 8114683)
- CYP3A5 gene polymorphism affects the susceptibility to Etoposide (PMID 12969965)
- CYP3A5 protein results in decreased methylation of Etoposide (PMID 8114683)
- DAB2 protein affects the susceptibility to Etoposide (PMID 16217747)
- DAPK1 protein promotes the reaction [Etoposide results in decreased expression of IKBKB protein] (PMID 30177839)
- DAPK1 protein promotes the reaction [Etoposide results in increased expression of ETS1 protein] (PMID 30177839)
- DAPK1 protein promotes the reaction [Etoposide results in increased expression of TP53 protein] (PMID 30177839)
- DAPK1 protein promotes the reaction [Etoposide results in increased expression of TP53 protein modified form] (PMID 30177839)
- DBN1 protein affects the susceptibility to Etoposide (PMID 16217747)
- DCT protein affects the susceptibility to Etoposide (PMID 16217747)
- DDIT4 protein affects the susceptibility to Etoposide (PMID 16217747)
- DKK3 protein affects the susceptibility to Etoposide (PMID 16217747)
- DMD protein affects the susceptibility to Etoposide (PMID 16217747)
- DNMT1 protein results in decreased susceptibility to Etoposide (PMID 18314485)
- DNMT3B protein results in decreased susceptibility to Etoposide (PMID 18314485)
- Etoposide promotes the reaction [[DPP7 protein results in increased cleavage of Dipeptides] which results in increased abundance of 4-nitroaniline] (PMID 16725115)
- DUSP2 protein affects the susceptibility to Etoposide (PMID 16217747)
- DUSP4 protein affects the susceptibility to Etoposide (PMID 16217747)
- E2F1 protein affects the reaction [Etoposide results in increased expression of HIC1 mRNA] (PMID 19491197)
- Etoposide promotes the reaction [E2F1 protein binds to HIC1 promoter] (PMID 19491197)
- EDN1 mutant form inhibits the reaction [VEGFC protein results in decreased susceptibility to Etoposide] (PMID 24184161)
- [EGF protein results in decreased expression of TOP2A protein] which results in decreased susceptibility to Etoposide (PMID 16969495)
- EGFL8 protein affects the susceptibility to Etoposide (PMID 16217747)
- EIF3A results in increased susceptibility to Etoposide (PMID 21610145)
- EMP2 protein affects the susceptibility to Etoposide (PMID 16217747)
- EN2 protein affects the susceptibility to Etoposide (PMID 16217747)
- EPB41L3 protein affects the susceptibility to Etoposide (PMID 16217747)
- EPO protein results in increased susceptibility to [Organoplatinum Compounds co-treated with Etoposide] (PMID 18403296)
- 2-(4-morpholinyl)-8-phenyl-4H-1-benzopyran-4-one inhibits the reaction [ERBB2 results in decreased susceptibility to Etoposide] (PMID 21712253)
- 3-(4-methylphenylsulfonyl)-2-propenenitrile inhibits the reaction [ERBB2 results in decreased susceptibility to Etoposide] (PMID 21712253)
- Curcumin analog inhibits the reaction [ERBB2 protein results in decreased susceptibility to Etoposide] (PMID 25866362)
- ERBB2 protein affects the susceptibility to Etoposide (PMID 10327070)
- ERBB2 protein results in decreased susceptibility to Etoposide (PMID 25866362)
- ERBB2 results in decreased susceptibility to Etoposide (PMID 21712253)
- ERBB3 protein affects the susceptibility to Etoposide (PMID 16217747)
- ERVFRD-1 protein affects the susceptibility to Etoposide (PMID 16217747)
- Etoposide inhibits the reaction [Estradiol results in increased activity of ESR1 protein] (PMID 30818834)
- ESR2 protein results in increased susceptibility to Etoposide (PMID 20623183)
- TP53 protein inhibits the reaction [ESR2 protein results in increased susceptibility to Etoposide] (PMID 20623183)
- ESRP1 protein affects the susceptibility to Etoposide (PMID 16217747)
- Etoposide inhibits the reaction [XCT790 results in decreased activity of ESRRA protein] (PMID 30818834)
- Etoposide promotes the reaction [PPARGC1A protein results in increased activity of ESRRA protein] (PMID 30818834)
- ETS1 protein promotes the reaction [Etoposide results in decreased expression of IKBKB protein] (PMID 30177839)
- TP53 protein promotes the reaction [Etoposide results in increased expression of ETS1 protein] (PMID 30177839)
- ETV6 gene mutant form results in increased susceptibility to Etoposide (PMID 15217836)
- F2R protein affects the susceptibility to Etoposide (PMID 16217747)
- FAM171A1 protein affects the susceptibility to Etoposide (PMID 16217747)
- 3-(3-chloro-4-hydroxyphenylamino)-4-(4-nitrophenyl)-1H-pyrrole-2,5-dione inhibits the reaction [Etoposide results in increased expression of and affects the localization of FAS protein] (PMID 15475000)
- Etoposide results in increased expression of and affects the localization of FAS protein (PMID 15475000)
- Lithium inhibits the reaction [Etoposide results in increased expression of and affects the localization of FAS protein] (PMID 15475000)
- [linsidomine results in increased abundance of Nitric Oxide] inhibits the reaction [Etoposide results in increased activity of FASLG promoter] (PMID 10811113)
- Nitric Oxide inhibits the reaction [Etoposide results in increased activity of FASLG promoter] (PMID 10811113)
- [S-Nitrosoglutathione results in increased abundance of Nitric Oxide] inhibits the reaction [Etoposide results in increased activity of FASLG promoter] (PMID 10811113)
- [S-Nitroso-N-Acetylpenicillamine results in increased abundance of Nitric Oxide] inhibits the reaction [Etoposide results in increased activity of FASLG promoter] (PMID 10811113)
- [spermine nitric oxide complex results in increased abundance of Nitric Oxide] inhibits the reaction [Etoposide results in increased activity of FASLG promoter] (PMID 10811113)
- FDFT1 protein affects the susceptibility to Etoposide (PMID 16217747)
- FGF2 protein affects the susceptibility to Etoposide (PMID 16217747)
- FHL1 protein affects the susceptibility to Etoposide (PMID 16217747)
- Acetylcysteine inhibits the reaction [Etoposide results in increased expression of FOS] (PMID 23824011)
- [Etoposide co-treated with Cyclic AMP] results in increased expression of FOS mRNA (PMID 10711420)
- FOXF2 protein affects the susceptibility to Etoposide (PMID 16217747)
- Wortmannin inhibits the reaction [Etoposide results in increased phosphorylation of FOXO1 protein] (PMID 17935137)
- FOXO3 protein results in increased susceptibility to Etoposide (PMID 19211844)
- Wortmannin inhibits the reaction [Etoposide results in increased phosphorylation of FOXO3 protein] (PMID 17935137)
- 1-cyclopropyl-4-(4-((5-methyl-3-(3-(4-(trifluoromethoxy)phenyl)-1,2,4-oxadiazol-5-yl)-1H-pyrazol-1-yl)methyl)pyridin-2-yl)piperazine inhibits the reaction [Etoposide results in increased expression of FTL protein] (PMID 33969609)
- Etoposide promotes the reaction [HIF1A protein binds to FTL promoter] (PMID 33969609)
- FTL protein affects the reaction [Etoposide results in increased expression of KLF4 protein] (PMID 33969609)
- FTL protein affects the reaction [Etoposide results in increased expression of SOX2 protein] (PMID 33969609)
- HIF1A protein affects the reaction [Etoposide results in increased expression of FTL protein] (PMID 33969609)
- FUT8 protein affects the susceptibility to Etoposide (PMID 16217747)
- FYN protein affects the susceptibility to Etoposide (PMID 16217747)
- GADD45A protein results in increased susceptibility to Etoposide (PMID 19003803)
- IKBKB protein inhibits the reaction [Etoposide results in increased expression of GADD45A protein] (PMID 30177839)
- [GCLC protein co-treated with GCLM protein] results in decreased susceptibility to Etoposide (PMID 10900222)
- Etoposide promotes the reaction [[TP53 protein binds to GDF15 promoter] which results in increased expression of GDF15 mRNA] (PMID 11895857, 11895857)
- [Etoposide results in increased expression of TP53 protein] which results in increased expression of GDF15 protein (PMID 11895857)
- GPM6B protein affects the susceptibility to Etoposide (PMID 16217747)
- GPR37 protein affects the susceptibility to Etoposide (PMID 16217747)
- GPSM2 protein affects the susceptibility to Etoposide (PMID 16217747)
- GSTM1 gene polymorphism affects the susceptibility to Etoposide (PMID 15713801)
- GSTM4 protein affects the susceptibility to Etoposide (PMID 16217747)
- Curcumin inhibits the reaction [GSTP1 protein results in decreased susceptibility to Etoposide] (PMID 15999103)
- Ethacrynic Acid inhibits the reaction [GSTP1 protein results in decreased susceptibility to Etoposide] (PMID 15999103)
- GSTP1 gene polymorphism affects the susceptibility to Etoposide (PMID 12969965)
- GSTP1 protein results in decreased susceptibility to Etoposide (PMID 10900222, 15999103)
- Sulfinpyrazone inhibits the reaction [GSTP1 protein results in decreased susceptibility to Etoposide] (PMID 15999103)
- verlukast inhibits the reaction [GSTP1 protein results in decreased susceptibility to Etoposide] (PMID 15999103)
- GSTT2 protein affects the susceptibility to Etoposide (PMID 16217747)
- Celecoxib inhibits the reaction [Etoposide results in increased phosphorylation of H2AX protein] (PMID 21745461)
- N-(2-cyclohexyloxy-4-nitrophenyl)methanesulfonamide inhibits the reaction [Etoposide results in increased phosphorylation of H2AX protein] (PMID 21745461)
- nimesulide inhibits the reaction [Etoposide results in increased phosphorylation of H2AX protein] (PMID 21745461)
- palbociclib inhibits the reaction [Etoposide results in increased expression of H2AX protein] (PMID 22302033)
- pifithrin promotes the reaction [Etoposide results in increased expression of H2AX protein] (PMID 26259609)
- HDAC4 protein affects the susceptibility to Etoposide (PMID 16217747)
- HEPH protein affects the susceptibility to Etoposide (PMID 16217747)
- HIF1A mutant form inhibits the reaction [Oxygen deficiency results in decreased susceptibility to Etoposide] (PMID 23144690)
- HMG20B protein affects the susceptibility to Etoposide (PMID 16217747)
- HMGA2 protein affects the susceptibility to Etoposide (PMID 16217747)
- HMGB1 protein results in decreased susceptibility to Etoposide (PMID 27807322)
- HOXA5 protein affects the susceptibility to Etoposide (PMID 16217747)
- HSPA2 protein affects the susceptibility to Etoposide (PMID 16217747)
- HTATIP2 protein affects the susceptibility to Etoposide (PMID 16217747)
- HTATIP2 protein promotes the reaction [Etoposide results in increased activity of PARP1 protein] (PMID 16799960)
- HTR4 protein affects the susceptibility to Etoposide (PMID 16217747)
- IFITM1 protein affects the susceptibility to Etoposide (PMID 16217747)
- IGF1R protein affects the susceptibility to Etoposide (PMID 15499378)
- IGFBP7 protein affects the susceptibility to Etoposide (PMID 16217747)
- IKBKB protein promotes the reaction [Etoposide results in increased expression of MDM2 protein] (PMID 30177839)
- IKBKB protein promotes the reaction [Etoposide results in increased expression of MDM2 protein modified form] (PMID 30177839)
- TP53 protein promotes the reaction [Etoposide results in decreased expression of IKBKB protein] (PMID 30177839)
- IL4 protein results in decreased susceptibility to Etoposide (PMID 10620629)
- [VCAM1 protein co-treated with IL4 protein] results in decreased susceptibility to Etoposide (PMID 10620629)
- INSIG1 protein affects the susceptibility to Etoposide (PMID 16217747)
- 1-cyclopropyl-4-(4-((5-methyl-3-(3-(4-(trifluoromethoxy)phenyl)-1,2,4-oxadiazol-5-yl)-1H-pyrazol-1-yl)methyl)pyridin-2-yl)piperazine inhibits the reaction [Etoposide results in decreased expression of IREB2 protein] (PMID 33969609)
- IRS2 protein affects the susceptibility to Etoposide (PMID 16217747)
- ISG20 protein affects the susceptibility to Etoposide (PMID 16217747)
- ITGB3 protein results in increased susceptibility to Etoposide (PMID 21332719)
- ITPR1 protein affects the susceptibility to Etoposide (PMID 16217747)
- [Etoposide co-treated with Cyclic AMP] results in increased expression of JUN mRNA (PMID 10711420)
- KCNAB2 protein affects the susceptibility to Etoposide (PMID 16217747)
- KEAP1 mRNA results in increased susceptibility to Etoposide (PMID 26708503)
- KEAP1 protein results in decreased susceptibility to Etoposide (PMID 22684020)
- Etoposide inhibits the reaction [Dihydrotestosterone results in increased expression of KLK2 mRNA] (PMID 20601956)
- Etoposide inhibits the reaction [Dihydrotestosterone results in increased expression of KLK3 mRNA] (PMID 20601956)
- KMT2A gene mutant form results in increased susceptibility to Etoposide (PMID 14712291)
- KYNU protein affects the susceptibility to Etoposide (PMID 16217747)
- LANCL1 protein affects the susceptibility to Etoposide (PMID 16217747)
- LGALS3 protein affects the susceptibility to Etoposide (PMID 16217747)
- LIMCH1 protein affects the susceptibility to Etoposide (PMID 16217747)
- LIPA protein affects the susceptibility to Etoposide (PMID 16217747)
- Estradiol inhibits the reaction [Etoposide results in increased expression of LTBR mRNA] (PMID 19426747)
- LY6E protein affects the susceptibility to Etoposide (PMID 16217747)
- MACF1 protein affects the susceptibility to Etoposide (PMID 16217747)
- MAGEA12 protein affects the susceptibility to Etoposide (PMID 16217747)
- MAGEA6 protein affects the susceptibility to Etoposide (PMID 16217747)
- MAGEC1 protein affects the susceptibility to Etoposide (PMID 16217747)
- MAP7 protein affects the susceptibility to Etoposide (PMID 16217747)
- 3',4'-dihydroxyflavone analog inhibits the reaction [Etoposide results in increased phosphorylation of MAPK1 protein] (PMID 16014620)
- Acetylcysteine inhibits the reaction [Etoposide results in increased phosphorylation of MAPK1 protein] (PMID 16014620)
- U 0126 inhibits the reaction [Etoposide results in increased phosphorylation of MAPK1 protein] (PMID 26046675)
- MAPK12 protein affects the susceptibility to Etoposide (PMID 21878638)
- [MAPK12 protein results in increased phosphorylation of TOP2A protein] which results in increased susceptibility to Etoposide (PMID 21878638)
- [MAPK12 protein results in increased stability of TOP2A protein] which results in increased susceptibility to Etoposide (PMID 21878638)
- 3',4'-dihydroxyflavone analog inhibits the reaction [Etoposide results in increased phosphorylation of MAPK3 protein] (PMID 16014620)
